PLDALPHA2, phospholipase D alpha 2 (Arabidopsis thaliana)
=========================================================

Lipid-related gene in the LIPID MAPS Proteome Database (LMP010871). Gene ID 841689. UniProt Q9SSQ9.

Synonyms: F6D8.21; F6D8_21; PHOSPHOLIPASE D; phospholipase D alpha 2; PLDALPHA2
Alternate names: phospholipase D alpha 2
EC Number: 3.1.4.4
Summary: member of C2-PLD subfamily
Catalytic Activity: A phosphatidylcholine + H(2)O = choline + a phosphatidate.
Cofactor: Name=Ca(2+); Xref=ChEBI:CHEBI:29108; Note=Ca(2+) requirement for activity depends on pH. Active either under acidic conditions with micromolar levels of calcium (PIP2- dependent) or at neutral pH with millimolar levels of calcium (PIP2-independent).;
Function: Hydrolyzes glycerol-phospholipids at the terminal phosphodiesteric bond. Plays an important role in various cellular processes, including phytohormone action and response to stress, characterized by acidification of the cell.
Induction: Activated by abscisic acid (ABA), ethylene, heavy metal, cold, salt and osmotic stresses.
Similarity: Belongs to the phospholipase D family. C2-PLD subfamily. {ECO:0000305}.
Similarity: Contains 1 C2 domain. {ECO:0000305}.
Similarity: Contains 2 PLD phosphodiesterase domains. {ECO:0000255 PROSITE-ProRule:PRU00153}.
Subcellular Location: Cytoplasm {ECO:0000269 PubMed:10198096}. Membrane {ECO:0000269 PubMed:10198096}; Peripheral membrane protein {ECO:0000269 PubMed:10198096}. Vacuole {ECO:0000269 PubMed:10198096}. Cytoplasmic vesicle, clathrin- coated vesicle {ECO:0000269 PubMed:10198096}. Note=Found in vacuoles and also associated with plasma, microsomal and mitochondrial membranes and in clathrin-coated vesicles. Not found in chloroplast or nuclei. Activation increases association of preexisting enzyme with membranes. The distribution of this conventional PLD between membrane-associated and soluble fractions varied from organ to organ and is calcium-regulated.
Tissue Specificity: Highly expressed in roots, stems and flowers, moderately in leaves, seedlings and siliques. Not detected in dry seeds.
KEGG pathways: Endocytosis; Ether lipid metabolism; Glycerophospholipid metabolism
Reactome pathways: Synthesis of PG
GO function: calcium ion binding (IEA); N-acylphosphatidylethanolamine-specific phospholipase D activity (IEA); phospholipase D activity (IEA)
GO process: abscisic acid-activated signaling pathway (IEA); ethylene-activated signaling pathway (IEA); lipid catabolic process (IEA); phosphatidylcholine metabolic process (IEA)
GO component: chloroplast envelope (IDA); cytoplasmic vesicle (IEA); membrane (IEA); vacuole (IEA)
Domains: C2 domain; Phospholipase D family; Phospholipase D, C-terminal; Phospholipase D, plant; Phospholipase D/Transphosphatidylase